# two-component system, OmpR family, response regulator ParR
KEGG ortholog K18073
Symbol: parR

[Pathways]
- beta-Lactam resistance (map01501)
- Cationic antimicrobial peptide (CAMP) resistance (map01503)
- Two-component system (map02020)

[Modules]
- Imipenem resistance, repression of porin OprD (M00745)

[Functional classification]
- KEGG Orthology (KO) > Brite Hierarchies > Protein families: signaling and cellular processes > Two-component system
- KEGG Orthology (KO) > Brite Hierarchies > Protein families: signaling and cellular processes > Antimicrobial resistance genes
- Two-component system > OmpR family > ParS-ParR (polymyxin-adaptive resistance)
- Antimicrobial resistance genes > Gene sets > beta-Lactam resistance modules > Imipenem resistance, repression of porin OprD

[Genes in model organisms]
- Pseudomonas aeruginosa PAO1: parR

[Cross-references]
- COG: COG0745
- GO: 0000156

[References]
- Muller C et al. A two-component regulatory system interconnects resistance to polymyxins, aminoglycosides, fluoroquinolones, and beta-lactams in Pseudomonas aeruginosa. Antimicrob Agents Chemother 55:1211-21 (2011) doi:10.1128/AAC.01252-10
- Fernandez L and Hancock RE. Adaptive and mutational resistance: role of porins and efflux pumps in drug resistance. Clin Microbiol Rev 25:661-81 (2012) doi:10.1128/CMR.00043-12
- Vettoretti L et al. Efflux unbalance in Pseudomonas aeruginosa isolates from cystic fibrosis patients. Antimicrob Agents Chemother 53:1987-97 (2009) doi:10.1128/AAC.01024-08
